SMC4
Type: protein
Organism: Homo sapiens
Identifier: Q9NTJ3
Protein name: Structural maintenance of chromosomes protein 4

Targets:
- SMC4 is a component of Condensin I (complex). PMID 32445620
- SMC4 is a component of Condensin II (complex). PMID 32445620